DNA IR-damage and cellular response via ATR (part 1 of 4)
Organism: Homo sapiens. WikiPathways WP4016.
Classified as: altered double-strand DNA repair pathway; G2/M checkpoint pathway; G1/S DNA damage checkpoint pathway; ATM and Rad3-related (ATR) signaling pathway; Seckel syndrome; altered single-strand DNA repair pathway; skin cancer; cancer

In fission yeast, the rad3 gene product plays a critical role in sensing DNA structure defects and activating damage response pathways. A structural homologue of rad3 in humans has been identified based on sequence similarity in the protein kinase domain.  ATR (for Ataxia Telangiectasia and Rad3-related) is considered the mammalian counterpart of yeast rad3, Mec1p, and fruit fly Mei-41, proteins involved in DNA damage responses.
The ATR protein is a member of the phosphoinositide 3-kinase related kinase family and plays an important role in UV-induced DNA damage checkpoint response and its role as a signal transducer in cell cycle checkpoint has been well established.  Even though it is currently unclear whether ATR functions as a damage sensor, recent evidence shows that ATR may function as an initial sensor in the DNA damage checkpoint response.  Moreover, it has been found that ATR is a DNA-binding protein with higher affinity to UV-damaged than undamaged DNA.  In addition, damaged DNA stimulates the kinase activity of ATR to a significantly higher level than undamaged DNA.
ATR is structurally related to ATM (for Ataxia Telangiectasia Mutated) as well as the yeast PIK family members Mec1p and Rad3.  Mec1p and Rad3 participate in checkpoint pathways induced by DNA replication blocks, DNA strand breaks, and other chromosomal abnormalities, which implies that ATR performs similar functions in mammalian cells.  Reports have demonstrated that overexpression of a catalytically inactive version of ATR (ATRki) in human fibroblasts caused hypersensitivity to gamma-radiation and hydroxyurea and abrogation of the radiation-induced G2 checkpoint.  The checkpoint defects observed in ATR-overexpressing cells resemble those found in AT cells.
Additionally, ATR functions as an upstream regulator of p53 phosphorylation in DNA-damaged cells.  ATR phosphorylates p53 at both Ser-15 and Ser-37 in vitro, suggesting that ATR is directly involved in the modification of p53 in DNA-damaged cells.  Recent reports concerning ATM, suggest that ATR and ATM play both overlapping and independent roles in the phosphorylation of p53 during cellular exposure to genotoxic stress.
Atr is localized to the nuclei of primary spermatocytes, cells that are undergoing meiosis I.  It has been demonstrated that both Atr and Atm proteins have associated protein kinase activity, consistent with their primary structures.  Additionally, Atr and Atm show specific association with chromosomes in cells that are in early meiosis I as demonstrated by antibody localization on surface-spread spermatocytes.  Both the Atr and Atm proteins are present at pairing forks in meiotic prophase as chromosomes synapse; however, they do not colocalize, instead they occupy complementary positions: Atr localizes along unsynapsed chromosome axes and Atm interacts with synapsed axes.
Meanwhile ATM is activated by damage-induced rapid intermolecular autophosphorylation prior relocalization to sites of DNA breaks, ATR activation seems to require single-stranded DNA (ssDNA) coated with replication protein A.  The recruitment of ATR to damage sites appears to be mediated by an ATR-interacting protein that forms a stable complex with the vast majority of ATR in human cells.

Interactions:
- Ionizing radiation (IR) leads to DNA DSBs [nucleus] (dashed line; PMID 23849169, 25813721, 14566050)
- DNA DSBs [nucleus] stimulates ssDNA [nucleus] (PMID 17312392)
- DNA DSBs [nucleus] stimulates PARP1 [nucleus]
- ssDNA [nucleus] stimulates RAD52 [nucleus] (PMID 11454867)
- ssDNA [nucleus] catalyses ssDNA (RPA1) (PMID 18644834)
- ssDNA [nucleus] stimulates RPA1 [nucleus] (PMID 18082599)
- RAD52 [nucleus] leads to [DNA repair] (dashed line)
- RAD52 [nucleus] stimulates RAD51 [nucleus] (PMID 10448035)
- RAD51 [nucleus] stimulates RAD52 [nucleus] (PMID 10448035)
- RAD51 [nucleus] binds BRCA2 [nucleus]
- BRCA2 [nucleus] catalyses BRCA2:FANCD2 complex
- BRCA2:FANCD2 complex leads to [DNA repair] (dashed line)
- ssDNA (RPA1) stimulates RAD17 [nucleus] (PMID 18082599)
- RAD17 [nucleus] leads to [Cell cycle checkpoint activation] (dashed line; PMID 15235112, 15538388, 11687627)
- RAD17 [nucleus] stimulates RAD9 (RAD9A):RAD1:HUS1 complex (PMID 18082599)
- RAD9 (RAD9A):RAD1:HUS1 complex stimulates POLB [nucleus] (PMID 15314187)
- RAD9 (RAD9A):RAD1:HUS1 complex stimulates TOPBP1 [nucleus] (PMID 17636252)
- POLB [nucleus] leads to [DNA repair] (dashed line; PMID 9207062)
- TOPBP1 [nucleus] stimulates ATR:ATRIP complex (PMID 16530042, 18769153)
- TOPBP1 [nucleus] stimulates RAD9 (RAD9A):RAD1:HUS1 complex (PMID 19652550)
- TOPBP1 [nucleus] stimulates ATR [nucleus] (PMID 18066086, 16285702, 18769153)
- TOPBP1 [nucleus] stimulates CDC45 [nucleus] (PMID 17887956)
- ATR:ATRIP complex stimulates RAD17 [nucleus] (PMID 12919958)
- ATR [nucleus] inhibits EXO1 [nucleus] (PMID 18048416)
- ATR [nucleus] inhibits CLSPN [nucleus] (PMID 18077418, 18309293)
- ATR [nucleus] stimulates RPA2 [nucleus] (PMID 19440044)
- ATR [nucleus] inhibits UPF1 [nucleus] (PMID 12147700)
- ATR [nucleus] stimulates TDP1 [nucleus] (PMID 20009512)
- ATR [nucleus] stimulates FANCA [nucleus] (PMID 19109555)
- ATR [nucleus] stimulates FANCI [nucleus] (PMID 18931676)
- ATR [nucleus] stimulates POLN [nucleus] (PMID 21242293)
- ATR [nucleus] stimulates HERC2 [nucleus] (PMID 20023648)
- ATR [nucleus] stimulates XPA [nucleus] (PMID 19586908, 18594563)
- ATR [nucleus] stimulates E2F1 [nucleus] (PMID 20413589)
- ATR [nucleus] stimulates CHK1 (CHEK1) [nucleus] (PMID 10859164, 11090622, 15279789, 16431910, 12781359, 12766152, 16360315, 11390642, 15272308)
- ATR [nucleus] stimulates FANCD2 [nucleus] (PMID 16943440)
- ATR [nucleus] stimulates RAD17 [nucleus] (PMID 11418864)
- ATR [nucleus] catalyses ATR:ATRIP complex
- ATR [nucleus] stimulates RAD9 (RAD9A):RAD1:HUS1 complex (PMID 16436514)
- ATR [nucleus] stimulates SMC1A [nucleus] (PMID 18077418, 16087684)
- ATR [nucleus] stimulates MCM2 [nucleus] (PMID 20023648)
- ATR [nucleus] stimulates DCLRE1A [nucleus] (PMID 15456891)
- ATR [nucleus] stimulates RFWD3 [nucleus] (PMID 17478428, 21558276)
- ATR [nucleus] stimulates UIMC1 [nucleus] (PMID 18519686)
- ATR [nucleus] stimulates SMARCC2 [nucleus] (PMID 19525936)
- ATR [nucleus] stimulates PRKDC [nucleus] (PMID 18077418, 16908529)
- ATR [nucleus] stimulates SMARCAL1 [nucleus] (PMID 21558276)
- ATR [nucleus] stimulates H2AX [nucleus] (PMID 12919958)
- ATR [nucleus] stimulates BRCA1 [nucleus] (PMID 12773400, 17478428, 20936109)
- ATR [nucleus] stimulates CEP164 [nucleus] (PMID 18283122)
- ATR [nucleus] inhibits PLK1 [nucleus] (PMID 12147700)
- ATR [nucleus] inhibits IKPKB (IKBKG) [nucleus] (PMID 21872579)
- ATR [nucleus] stimulates ATM [nucleus] (PMID 17124492)
- ATR [nucleus] stimulates SP1 [nucleus] (PMID 18619531)
- ATR [nucleus] inhibits BCL6 [nucleus] (PMID 17558410)
- ATR [nucleus] stimulates TP53 [nucleus] (PMID 9733515, 9843217, 9733514)
- EXO1 [nucleus] leads to [DNA repair] (dashed line)
- CLSPN [nucleus] leads to [Cell cycle checkpoint activation] (dashed line)
- RPA2 [nucleus] leads to [Cell cycle checkpoint activation] (dashed line)
- RPA2 [nucleus] leads to [DNA repair] (dashed line)
- UPF1 [nucleus] leads to [DNA repair] (dashed line)
- TDP1 [nucleus] leads to [DNA repair] (dashed line)
- FANCA [nucleus] leads to [Cell cycle checkpoint activation] (dashed line)
- FANCA [nucleus] leads to [DNA repair] (dashed line)
- FANCI [nucleus] leads to [DNA repair] (dashed line)
- POLN [nucleus] leads to [DNA repair] (dashed line)
- HERC2 [nucleus] leads to [DNA repair] (dashed line)
- XPA [nucleus] leads to [DNA repair] (dashed line)
- E2F1 [nucleus] stimulates RAD51 [nucleus] (PMID 16223874)
- E2F1 [nucleus] stimulates BRCA1 [nucleus] (PMID 18660752, 18319725)
- BRCA1 [nucleus] stimulates RBBP8 [nucleus]
- BRCA1 [nucleus] catalyses BARD1:UIMC1:BRCA1 complex
- BRCA1 [nucleus] leads to [G2/M-phase checkpoint] (dashed line)
- RBBP8 [nucleus] stimulates MRE11A:RAD50:NBN complex
- MRE11A:RAD50:NBN complex leads to [DNA repair] (dashed line)
- MRE11A:RAD50:NBN complex stimulates RECQL5 [nucleus] (PMID 19270065)
- MRE11A:RAD50:NBN complex stimulates RBBP8 [nucleus]
- MRE11A:RAD50:NBN complex leads to [Damage processing] (dashed line)
- RECQL5 [nucleus] inhibits RAD51 [nucleus] (PMID 20348101)
- CHK1 (CHEK1) [nucleus] stimulates RAD51 [nucleus] (PMID 18285803)
- CHK1 (CHEK1) [nucleus] inhibits CDC25C [nucleus] (PMID 18285803)
- CDC25C [nucleus] leads to [M-phase progression] (dashed line; PMID 8119945)
- CDC25C [nucleus] stimulates TP53 [nucleus]
- PCNA [nucleus] needs TP53 [nucleus] (PMID 7915517)
- PCNA [nucleus] leads to DNA Polymerase delta tetramer [nucleus] (dashed line; PMID 9038370)
- DNA Polymerase delta tetramer [nucleus] leads to [Damage processing] (dashed line)
- FANCD2 [nucleus] catalyses BRCA2:FANCD2 complex
- SMC1A [nucleus] leads to [Intra-S-phase checkpoint mediated arrest of cell cycle progression] (dashed line)
- MCM2 [nucleus] leads to [Intra-S-phase checkpoint mediated arrest of cell cycle progression] (dashed line)
- DCLRE1A [nucleus] leads to [Intra-S-phase checkpoint mediated arrest of cell cycle progression] (dashed line)
- RFWD3 [nucleus] leads to [G1/S boundary activation] (dashed line)
- UIMC1 [nucleus] catalyses BARD1:UIMC1:BRCA1 complex
- UIMC1 [nucleus] stimulates BRCA1 [nucleus]
- SMARCC2 [nucleus] leads to [Damage processing] (dashed line)
- PRKDC [nucleus] leads to [Damage processing] (dashed line)
- SMARCAL1 [nucleus] leads to [Damage processing] (dashed line)
- H2AX [nucleus] leads to MCPH1 [nucleus] (dashed line)
- H2AX [nucleus] catalyses Gamma H2AX:MDC1 complex
- H2AX [nucleus] stimulates MDC1 [nucleus] (PMID 12607005)
- H2AX [nucleus] stimulates MCPH1 [nucleus] (PMID 17599047)
- MCPH1 [nucleus] leads to [DNA repair] (dashed line; PMID 15199523, 12046007, 15220350)
- Gamma H2AX:MDC1 complex leads to RNF8 [nucleus] (dashed line; PMID 18001824)
- Gamma H2AX:MDC1 complex stimulates BLM [nucleus] (PMID 18644834)
- RNF8 [nucleus] leads to [DNA repair] (dashed line; PMID 18001824, 19203579, 21857671, 18006705, 18001825)
- BLM [nucleus] leads to [DNA repair] (dashed line; PMID 12019152)
- BLM [nucleus] stimulates TP53 [nucleus]
- BLM [nucleus] catalyses BLM:RMI1:TOP3A complex
- BLM [nucleus] catalyses RecQ-like helicases [nucleus]
- MDC1 [nucleus] stimulates RNF8 [nucleus] (PMID 18001824)
- MDC1 [nucleus] catalyses Gamma H2AX:MDC1 complex (PMID 16377563, 15201865)
- MDC1 [nucleus] stimulates TP53BP1 [nucleus] (PMID 16009723)
- TP53BP1 [nucleus] stimulates TP53 [nucleus] (PMID 17634560)
- MCPH1 [nucleus] stimulates TP53BP1 [nucleus]
- CEP164 [nucleus] leads to [G2/M-phase checkpoint] (dashed line)
- PLK1 [nucleus] leads to [G2/M-phase checkpoint] (dashed line)
- IKPKB (IKBKG) [nucleus] leads to [Cellular response to DNA damage] (dashed line)
- ATM [nucleus] stimulates E2F1 [nucleus] (PMID 11459832)
- ATM [nucleus] stimulates FANCD2 [nucleus] (PMID 12612651)
- ATM [nucleus] stimulates H2AX [nucleus] (PMID 16531125, 18285803)
- ATM [nucleus] stimulates MDC1 [nucleus] (PMID 18006705)
- ATM [nucleus] stimulates TP53 [nucleus] (SPIKE 00006; PMID 9925639)
- BCL6 [nucleus] leads to [Cellular response to DNA damage] (dashed line)
- CDC45 [nucleus] leads to [G1/S boundary activation] (dashed line; PMID 16912045)
- RPA1 [nucleus] stimulates FEN1 [nucleus] (PMID 15592449)
- RPA1 [nucleus] catalyses ssDNA (RPA1)
- RPA1 [nucleus] stimulates ATR:ATRIP complex (PMID 15743907)
- RPA1 [nucleus] leads to BRIP1 [nucleus]
- FEN1 [nucleus] leads to [DNA repair] (dashed line)
- BRIP1 [nucleus] leads to DNA Polymerase delta tetramer [nucleus] (dashed line)
- BRIP1 [nucleus] leads to BRCA1 [nucleus]
- PARP1 [nucleus] stimulates MRE11A [nucleus]
- MRE11A [nucleus] catalyses MRE11A:RAD50:NBN complex
- CycB [nucleus] catalyses CycB:Cdc2 (CDK1) complex
- CycB:Cdc2 (CDK1) complex inhibits BRCA2 [nucleus]
- CycA [nucleus] catalyses CycA:Cdk2 complex
- CycA:Cdk2 complex inhibits BRCA2 [nucleus]
- CycA:Cdk2 complex stimulates ATRIP [nucleus] (PMID 20932174, 17638878)
- ATRIP [nucleus] catalyses ATR:ATRIP complex
- ATRIP [nucleus] stimulates TOPBP1 [nucleus] (PMID 18769153)
- ATRIP [nucleus] stimulates BRCA1 [nucleus] (PMID 17616665)
- Cdc2 (CDK1) [nucleus] catalyses CycB:Cdc2 (CDK1) complex
- PALB2 [nucleus] stimulates BRCA2 [nucleus]
- Cdk2 [nucleus] catalyses CycA:Cdk2 complex
- SHFM1 (SEM1) [nucleus] stimulates BRCA2 [nucleus]
- FOXM1 [nucleus] stimulates BRCA2 [nucleus]
- USP1 [nucleus] inhibits FANCD2 [nucleus] (PMID 16633336)
- MUTL-ALPHA MLH1 [nucleus] stimulates ATR:ATRIP complex (PMID 16713580)
- RAD1 [nucleus] catalyses RAD9 (RAD9A):RAD1:HUS1 complex
- RAD9 (RAD9A) [nucleus] catalyses RAD9 (RAD9A):RAD1:HUS1 complex
- RAD50 [nucleus] catalyses MRE11A:RAD50:NBN complex
- HUS1 [nucleus] catalyses RAD9 (RAD9A):RAD1:HUS1 complex
- PPM1D [nucleus] leads to [Cell cycle checkpoint activation] (dashed line)
- PPM1D [nucleus] inhibits ATR [nucleus] (PMID 17939684)
- RBBP8 [nucleus] stimulates ATR [nucleus] (PMID 17965729)
- NBN [nucleus] leads to MRE11A:RAD50:NBN complex (dashed line)
- NBN [nucleus] catalyses MRE11A:RAD50:NBN complex
- CLK2 [nucleus] stimulates ATR [nucleus] (PMID 19097996)
- XRCC5 [nucleus] stimulates ATRIP [nucleus] (PMID 18285803)
- MSH2 [nucleus] stimulates ATR [nucleus] (PMID 21285353)
- PML [nucleus] stimulates TOPBP1 [nucleus]
- EEF1E1 [nucleus] stimulates ATR [nucleus] (PMID 18066086)
- BARD1 [nucleus] catalyses BARD1:UIMC1:BRCA1 complex
- FAM175A (ABRAXAS1) [nucleus] catalyses BARD1:UIMC1:BRCA1 complex
- FAM175A (ABRAXAS1) [nucleus] binds BRCA1 [nucleus]
- CHK2 (CHEK2) [nucleus] inhibits CDC25C [nucleus]
- CHK2 (CHEK2) [nucleus] stimulates BRCA1 [nucleus]
- BRCC3 [nucleus] catalyses BARD1:UIMC1:BRCA1 complex
- UB2D3 (UBE2D3) [nucleus] stimulates BRCA1 [nucleus]
- WRN [nucleus] stimulates DNA Polymerase delta tetramer [nucleus]
- WRN [nucleus] catalyses RecQ-like helicases [nucleus]
- RMI1 [nucleus] catalyses BLM:RMI1:TOP3A complex
- MDM2 [nucleus] inhibits TP53 [nucleus] (stimulated by TRIM28 [nucleus]; PMID 15364927, 15838523, 12167711, 20639885, 19579266)
- TOP3A [nucleus] catalyses BLM:RMI1:TOP3A complex
- RECQL [nucleus] catalyses RecQ-like helicases [nucleus]
- RECQL4 [nucleus] catalyses RecQ-like helicases [nucleus]

Genes and proteins (85): ATR, RPA2, RBBP8, MCPH1, RFWD3, RAD51, E2F1, FANCI, MSH2, TP53BP1, PPM1D, PRKDC, MRE11, PCNA, MDC1, CHEK1, FANCA, TP53, UBE2D3, USP1, CLSPN, SMARCAL1, MDM2, SMC1A, SMARCC2, XPA, BLM, UPF1, RAD50, NBN, POLN, MCM2, HERC2, RAD52, RAD17, CEP164, BCL6, CHEK2, XRCC5, SP1, POLB, BRCA2, EXO1, EEF1E1, TDP1, TRIM28, RAD9A, PLK1, MLH1, BRCA1, DCLRE1A, IKBKG, CLK2, ATM, H2AX, RNF8, CDC25C, FANCD2, UIMC1, TOPBP1, PML, RPA1, BRIP1, RAD1, HUS1, BARD1, BRCC3, ABRAXAS1, CDC45, RECQL5, WRN, RECQL4, RECQL, RMI1, TOP3A, PARP1, ATRIP, SEM1, FOXM1, PALB2, CycA, CDK2, CycB, CDK1, FEN1

Linked pathways: M-phase progression; Intra-S-phase checkpoint mediated arrest of cell cycle progression; DNA repair; Cell cycle checkpoint activation; G2/M-phase checkpoint; Damage processing; G1/S boundary activation; Cellular response to DNA damage
Diagram labels: Legend; Translocation path; Relation to path; Relation to path (intermediate steps not shown); Path to process; Stimulation path; Inhibition path; Intermediate paths not shown; Member of the group; ATR-ATRIP complex; 9-1-1 complex; MRN complex; UIMCI-BRCA1-BARD1 complex; BLM complex
Notes on components:
- ATR: From Pathway: SPIKE 00003
Literature for components:
- ATR: PMID 8610130, 8843195, 9925639, 10608806, 11418864, 11721054, 12526805, 12814551, 12791985
- RPA2: PMID 2406247, 7700386, 8702565, 9430682, 9765279, 15205463, 17959650, 20154705, 24332808, 27723717
- RBBP8: PMID 10764811, 10910365, 15485915, 16818604, 16581787, 17965729, 19202191, 19759395, 20064462, 20829486
- MCPH1: PMID 12046007, 15199523, 15220350
- RFWD3: PMID 20173098, 21504906, 21558276
- RAD51: PMID 26253028, 20413593, 12205100, 18417535
- E2F1: PMID 8964493, 7958836, 7969176, 8170954, 7838523, 12717439
- FANCI: PMID 17412408, 17460694, 17452773, 19111657, 19589784
- MSH2: PMID 7923193, 8769132, 9822680, 9822679, 9564049, 10078208, 10660545, 15064730, 17611581, 21120944
- TP53BP1: PMID 11331310, 12364621, 17553757, 12447382, 12697768, 12824158
- PPM1D: PMID 15870257, 16311512, 21283629
- PRKDC: PMID 9766667, 9679063, 9435225, 12649176, 15574326, 14734805
- MRE11A: PMID 15064416, 11741547, 9705271, 9651580
- PCNA: PMID 2882507, 2565339, 17115032, 11784855, 15149598, 18948756
- MDC1: PMID 14695167, 12607003, 15201865, 15377652
- CHK1 (CHEK1): PMID 18317453, 18510930, 15650047, 15659650, 14988723, 14559997, 12676925, 12676583, 11821419, 9278511
- FANCA: PMID 8896563, 12724401, 15299030, 18550849, 10373536, 10468606, 10551855, 11063725, 11157805, 11726552, 12354784
- TP53: PMID 4006916, 2946935, 3025664, 8632903
- UB2D3 (UBE2D3): PMID 10329681, 15247280, 15280377, 16628214, 17588522, 20061386
- USP1: PMID 9806842, 15694335
- CLSPN: PMID 12766152, 15190204, 15226314, 15096610, 15707391
- SMARCAL1: PMID 19793861, 19793862, 18974355
- MDM2: PMID 15315825, 9450543, 10722742
- SMC1A: PMID 11877377
- SMARCC2: PMID 8804307, 10078207, 11018012, 12192000, 16199878, 16601680, 23030715, 23540691, 27611684
- [Intra-S-phase checkpoint mediated arrest of cell cycle progression]: PMID 23333306
- XPA: PMID 19197159, 9699634, 10563794
- BLM: PMID 7585968, 9388480, 11916980
- UPF1: PMID 11163187, 10999600, 16086026, 18172165, 21145460, 21419344
- RAD50: PMID 12384589, 11741547, 10888888, 9651580
- NBN: PMID 9590180, 9590181, 9933573, 10839544, 10888888, 15616588, 16467875, 11325820
- POLN: PMID 12794064, 16787914, 17118716, 19908865, 19995904, 20102227
- MCPH1: PMID 15220350, 16479174, 22139841, 22154951, 22908299
- MCM2: PMID 8175912, 16899510, 26196677
- HERC2: PMID 18172690, 22508508, 20304803
- RAD52: PMID 21804533, 19338310, 12883740, 12750383, 12370410, 12191481, 17525332, 12379650, 10673031, 7526206, 7774019
- RAD17: PMID 15235112, 15538388, 14500819, 11687627, 11418864, 10208430
- CEP164: PMID 17954613, 18283122, 23348840
- BCL6: PMID 9649500, 10981963, 12414651, 12402037, 12504096, 15577913, 17828269, 16142238, 18212045, 23166356
- CHK2 (CHEK2): PMID 9836640, 9889122, 12717439, 15279791, 17715138, 17101782, 18644861, 18317453, 12607004
- XRCC5: PMID 7957065, 8621488, 12145306, 20383123, 22442688
- SP1: PMID 21798247, 3142690, 10391891, 11371615, 17049555, 16478997, 18239466, 18619531, 19193796
- POLB: PMID 9207062, 9572863, 21362556
- EXO1: PMID 9685493, 10364235, 10608837, 12414623, 11809771, 11842105, 12704184, 14636568, 15225546
- EEF1E1: PMID 15680327, 18343821, 19024604, 21789020, 22867704, 24104880, 25465621, 25609649
- TDP1: PMID 12023295, 15111055, 15811850, 16141202, 12470949
- TRIM28: PMID 8769649, 17178852, 16862143, 17704056, 20858735
- RAD9 (RAD9A): PMID 8943031, 12709442, 10359610, 10777662, 10713044, 10884395, 11971963, 15871698, 15314187, 15897895, 11278446, 11551919, 12228248, 12734188, 16365875, 16814252
- PLK1: PMID 8991084, 11202906, 12207013, 12447691, 12852856, 12939256, 14734534, 15661742, 16247472, 16980960, 18615013, 19473992, 20671765
- MUTL-ALPHA MLH1: PMID 16873062, 18206974, 20020535, 21120944, 9311737
- BRCA1: PMID 11836499, 23680151, 20364141, 7545954, 7939630, 12215251, 23200932, 23747889, 23802008, 23519070, 23388117, 22991823, 22522501
- DCLRE1A: PMID 15542852, 12446782, 17804464, 18848520, 26582912
- IKPKB (IKBKG): PMID 14695475, 16547522, 19033441, 19854139, 20724660, 19185524, 16794254, 21309033, 22517901, 24100029
- CLK2: PMID 9637771, 10480872, 19168442
- ATM: PMID 17715138, 9735376, 9363685, 8589678, 8665503, 9199932, 7792600, 8521392, 8969240, 9050866
- H2AX: PMID 22704343, 20493860, 19707781, 18804552, 17622968, 12963833
- [DNA repair]: PMID 22743550, 21737170, 21329706, 20004154, 7488937
- RNF8: PMID 18001824, 21857671, 18001825
- [Cell cycle checkpoint activation]: PMID 20515729, 20006736, 16903208, 21963855, 22083606
- [G2/M-phase checkpoint]: PMID 7606819, 9052673, 17088560
- DNA Polymerase delta tetramer: PMID 9518481
- CDC25C: PMID 2195549, 12857880, 17097061
- FANCD2: PMID 11239453, 11239454, 12239151, 12086603, 14517836, 15314022, 15115758, 15671039, 15454491, 15377654
- BRCA2: PMID 8524414, 8589730, 15115758, 15199141, 17525332, 18317453, 20729858, 8640235, 8640237
- UIMC1: PMID 12080054, 17621610, 17525340, 17525341, 17525342, 19328070, 19202061, 24627472
- TOPBP1: PMID 9461304, 10498869, 11395493, 15138768, 16530042, 21659603, 12810625, 18519640
- PML: PMID 9756909, 10684855, 11025664, 11432836, 12402044, 15195100, 15356634, 17030982, 16912307, 17081985, 18298799, 17173041, 18509536, 19567472, 21475307, 21501958, 21172801, 21198351, 21161613, 22237204, 22002537, 22589541, 23007646, 22886304, 15940266, 9452416
- RPA1: PMID 2050703, 7700386, 9765279, 17765923, 17959650, 20705237, 8990123, 10526407, 11157767, 14605214, 15279788, 7697716, 9430682, 27723717, 19996105, 12791985
- BRIP1: PMID 11301010, 14983014, 16153896, 16116421, 20639400
- RAD1: PMID 9716408, 9828139, 10359610, 15897895, 19535328
- HUS1: PMID 10777662, 10359610, 11077446, 15314187, 12228248, 15122316, 18156970
- BARD1: PMID 10477523, 12890688, 14976165, 11573085, 15782130
- BRCC3: PMID 14636569, 16707425, 20656690
- FAM175A (ABRAXAS1): PMID 17525340, 17643121, 17643122, 18077395, 19261749, 19261748, 26778126, 22357538
- CDC45: PMID 9660782, 25933514, 16912045, 17608804, 17767920, 17887956, 23364835, 24293646
- RECQL5: PMID 20643585, 20348101, 20231364, 22973052, 22013166, 23715498, 23748380
- WRN: PMID 11863428, 17563354, 18596042, 19652551, 19283071, 21639834, 16622405
- RECQL4: PMID 15317757, 9878247, 10552928, 11032027, 15221963, 15960976, 16617241
- RECQL: PMID 7961977, 8056767, 15886194, 12419324, 12419808, 15096578, 16260474, 15899892, 17227144
- RMI1: PMID 15775963, 16595695, 16537486
- TOP3A: PMID 8622991, 20445207, 12209014, 16546998, 18418389, 24526736
- PARP1: PMID 17396150, 18172500, 19344625, 19661379, 23230272, 27067600
- ATRIP: PMID 11721054, 12791985, 15451423, 15527801, 15743907, 16027118, 23345434
- SHFM1 (SEM1): PMID 15117943, 18775730, 10373512, 12228710, 27428775, 27342858, 16189514, 16205630, 24811749
- FOXM1: PMID 17101782, 19160488, 20360045
- PALB2: PMID 16793542, 19423707, 19369211, 20871615, 20871616, 22941656, 24485656
- CycA: PMID 1332913, 2564316, 10320477, 10556074, 11027291, 11166174, 11350926, 11369231, 11865064, 12537559, 17194776, 17314514, 1840259
- Cdk2: PMID 9030781, 10499802, 11051553, 18372919, 20147522, 20079829, 20195506, 19966300, 21319273, 17495531
- CycB: PMID 2139805, 10205172, 10556074, 10679321, 12537559, 1393148, 14681192, 1531147, 17194776, 2142452
- Cdc2 (CDK1): PMID 9030781, 16371510, 18480403, 18356527, 20171170, 20360007, 20937773, 16236519
- FEN1: PMID 7961795, 8621570, 10744741, 11986308, 18443037, 20729856
- RBBP8: PMID 10764811, 10910365, 15485915, 16818604, 16581787, 17965729, 19202191, 20064462, 20829486
References:
- Johnson N et al. (2010) Cyclin-dependent kinases (cdks) and the DNA damage response: rationale for cdk inhibitor-chemotherapy combinations as an anticancer strategy for solid tumors. Expert Opin Ther Targets. PMID 20932174
- Yang X et al. (2001) O-linkage of N-acetylglucosamine to Sp1 activation domain inhibits its transcriptional capability. Proc Natl Acad Sci U S A. PMID 11371615
- Anamika et al. (2014) Molecular basis for impaired DNA damage response function associated with the RAP80 ΔE81 defect. J Biol Chem. PMID 24627472
- Vorechovský I et al. (1996) The ATM gene and susceptibility to breast cancer: analysis of 38 breast tumors reveals no evidence for mutation. Cancer Res. PMID 8665503
- Solyom S et al. (2012) Breast cancer-associated Abraxas mutation disrupts nuclear localization and DNA damage response functions. Sci Transl Med. PMID 22357538
- Ishiai M et al. (2008) FANCI phosphorylation functions as a molecular switch to turn on the Fanconi anemia pathway. Nat Struct Mol Biol. PMID 18931676
- Castro E et al. (2012) The role of BRCA1 and BRCA2 in prostate cancer. Asian J Androl. PMID 22522501
- Thompson LH (2012) Recognition, signaling, and repair of DNA double-strand breaks produced by ionizing radiation in mammalian cells: the molecular choreography. Mutat Res. PMID 22743550
- Cantor SB et al. (2001) BACH1, a novel helicase-like protein, interacts directly with BRCA1 and contributes to its DNA repair function. Cell. PMID 11301010
- Mordes DA et al. (2008) Activation of ATR and related PIKKs. Cell Cycle. PMID 18769153
- Schmidt U et al. (2008) Characterization of the interaction between the human DNA topoisomerase IIbeta-binding protein 1 (TopBP1) and the cell division cycle 45 (Cdc45) protein. Biochem J. PMID 17887956
- Bouligand J et al. (2010) Familial glucocorticoid receptor haploinsufficiency by non-sense mediated mRNA decay, adrenal hyperplasia and apparent mineralocorticoid excess. PLoS One. PMID 21042587
- Dzantiev L et al. (2004) A defined human system that supports bidirectional mismatch-provoked excision. Mol Cell. PMID 15225546
- Malumbres M et al. (2005) Mammalian cyclin-dependent kinases. Trends Biochem Sci. PMID 16236519
- Smits VA et al. (2010) Mechanisms of ATR-mediated checkpoint signalling. Front Biosci (Landmark Ed). PMID 20515729
- Kurata M et al. (2002) Characterization of t(3;6)(q27;p21) breakpoints in B-cell non-Hodgkin's lymphoma and construction of the histone H4/BCL6 fusion gene, leading to altered expression of Bcl-6. Cancer Res. PMID 12414651
- Kumar S et al. (2010) Cdk2 nitrosylation and loss of mitochondrial potential mediate NO-dependent biphasic effect on HL-60 cell cycle. Free Radic Biol Med. PMID 20079829
- Poyurovsky MV et al. (2010) The C terminus of p53 binds the N-terminal domain of MDM2. Nat Struct Mol Biol. PMID 20639885
- Cimprich KA et al. (1996) cDNA cloning and gene mapping of a candidate human cell cycle checkpoint protein. Proc Natl Acad Sci U S A. PMID 8610130
- Fishel R et al. (1994) Purified human MSH2 protein binds to DNA containing mismatched nucleotides. Cancer Res. PMID 7923193
- Huertas P et al. (2009) Human CtIP mediates cell cycle control of DNA end resection and double strand break repair. J Biol Chem. PMID 19202191
- Sacho EJ et al. (2008) Direct visualization of asymmetric adenine-nucleotide-induced conformational changes in MutL alpha. Mol Cell. PMID 18206974
- Kellermayer R (2006) The versatile RECQL4. Genet Med. PMID 16617241
- Kansikas M et al. (2011) Verification of the three-step model in assessing the pathogenicity of mismatch repair gene variants. Hum Mutat. PMID 21120944
- Li L et al. (1999) hRAD17, a structural homolog of the Schizosaccharomyces pombe RAD17 cell cycle checkpoint gene, stimulates p53 accumulation. Oncogene. PMID 10208430
- Garcia-Cruz R et al. (2010) Dynamics of cohesin proteins REC8, STAG3, SMC1 beta and SMC3 are consistent with a role in sister chromatid cohesion during meiosis in human oocytes. Hum Reprod. PMID 20634189
- Zhang J. (2013) The role of BRCA1 in homologous recombination repair in response to replication stress: significance in tumorigenesis and cancer therapy. Cell Biosci. PMID 23388117
- Fu X et al. (2010) RFWD3-Mdm2 ubiquitin ligase complex positively regulates p53 stability in response to DNA damage. Proc Natl Acad Sci U S A. PMID 20173098
- Ulbricht T et al. (2012) PML promotes MHC class II gene expression by stabilizing the class II transactivator. J Cell Biol. PMID 23007646
- Trenz K et al. (2008) Plx1 is required for chromosomal DNA replication under stressful conditions. EMBO J. PMID 18309293
- Yamane K et al. (1999) Conserved BRCT regions of TopBP1 and of the tumor suppressor BRCA1 bind strand breaks and termini of DNA. Oncogene. PMID 10498869
- Bauerschmidt C et al. (2011) Cohesin phosphorylation and mobility of SMC1 at ionizing radiation-induced DNA double-strand breaks in human cells. Exp Cell Res. PMID 21056556
- Yuan Z et al. (2008) Activation of FOXO1 by Cdk1 in cycling cells and postmitotic neurons. Science. PMID 18356527
- Zhong X et al. (2006) Microcephalin encodes a centrosomal protein. Cell Cycle. PMID 16479174
- Liang Y et al. (2016) Monte Carlo simulation of ionizing radiation induced DNA strand breaks utilizing coarse grained high-order chromatin structures. Phys Med Biol. PMID 26675481
- Yang X et al. (2009) Plk1-mediated phosphorylation of Topors regulates p53 stability. J Biol Chem. PMID 19473992
- Shao Z et al. (2012) Specific recognition of phosphorylated tail of H2AX by the tandem BRCT domains of MCPH1 revealed by complex structure. J. Struct. Biol.. PMID 22154951
- Tibbetts RS et al. (1999) A role for ATR in the DNA damage-induced phosphorylation of p53. Genes Dev. PMID 9925639
- Courey AJ et al. (1988) Analysis of Sp1 in vivo reveals multiple transcriptional domains, including a novel glutamine-rich activation motif. Cell. PMID 3142690
- Kamath-Loeb AS et al. (2007) Werner syndrome protein interacts functionally with translesion DNA polymerases. Proc Natl Acad Sci U S A. PMID 17563354
- Lee S et al. (2014) miR-543 and miR-590-3p regulate human mesenchymal stem cell aging via direct targeting of AIMP3/p18. Age (Dordr). PMID 25465621
- Bao S et al. (2001) ATR/ATM-mediated phosphorylation of human Rad17 is required for genotoxic stress responses. Nature. PMID 11418864
- Sobhian B et al. (2007) RAP80 targets BRCA1 to specific ubiquitin structures at DNA damage sites. Science. PMID 17525341
- Müller B et al. (2007) DNA-activated protein kinase functions in a newly observed S phase checkpoint that links histone mRNA abundance with DNA replication. J Cell Biol. PMID 18158334
- Kwak Y et al. (2013) Cyclin-dependent kinase 5 (Cdk5) regulates the function of CLOCK protein by direct phosphorylation. J Biol Chem. PMID 24235147
- Wu Q et al. (2016) Structure of BRCA1-BRCT/Abraxas Complex Reveals Phosphorylation-Dependent BRCT Dimerization at DNA Damage Sites. Mol Cell. PMID 26778126
- Deng L et al. (2000) Activation of the IkappaB kinase complex by TRAF6 requires a dimeric ubiquitin-conjugating enzyme complex and a unique polyubiquitin chain. Cell. PMID 11057907
- Gonen H et al. (1999) Identification of the ubiquitin carrier proteins, E2s, involved in signal-induced conjugation and subsequent degradation of IkappaBalpha. J Biol Chem. PMID 10329681
- Branzei D et al. (2008) Regulation of DNA repair throughout the cell cycle. Nat Rev Mol Cell Biol. PMID 18285803
- Timmers C et al. (2001) Positional cloning of a novel Fanconi anemia gene, FANCD2. Mol Cell. PMID 11239453
- Yuan J et al. (2010) Focus on histone variant H2AX: to be or not to be. FEBS Lett. PMID 20493860
- Tsao CC et al. (2004) Interaction between human MCM7 and Rad17 proteins is required for replication checkpoint signaling. EMBO J. PMID 15538388
- Gibbs-Seymour I et al. (2016) HPF1/C4orf27 Is a PARP-1-Interacting Protein that Regulates PARP-1 ADP-Ribosylation Activity. Mol Cell. PMID 27067600
- Almendral JM et al. (1987) Cloning and sequence of the human nuclear protein cyclin: homology with DNA-binding proteins. Proc Natl Acad Sci USA. PMID 2882507
- Eisenreich A et al. (2009) Cdc2-like kinases and DNA topoisomerase I regulate alternative splicing of tissue factor in human endothelial cells. Circ Res. PMID 19168442
- Kim ST et al. (1999) Substrate specificities and identification of putative substrates of ATM kinase family members. J Biol Chem. PMID 10608806
- Akhter S et al. (2004) Deficiency in SNM1 abolishes an early mitotic checkpoint induced by spindle stress. Mol Cell Biol. PMID 15542852
- Longerich S et al. (2009) FANCI binds branched DNA and is monoubiquitinated by UBE2T-FANCL. J Biol Chem. PMID 19589784
- Bridge WL et al. (2005) The BRIP1 helicase functions independently of BRCA1 in the Fanconi anemia pathway for DNA crosslink repair. Nat Genet. PMID 16116421
- Duncan PI et al. (1998) The Clk2 and Clk3 dual-specificity protein kinases regulate the intranuclear distribution of SR proteins and influence pre-mRNA splicing. Exp Cell Res. PMID 9637771
- Takata K et al. (2006) Human DNA polymerase N (POLN) is a low fidelity enzyme capable of error-free bypass of 5S-thymine glycol. J Biol Chem. PMID 16787914
- Gregson HC et al. (2002) Localization of human SMC1 protein at kinetochores. Chromosome Res. PMID 12199140
- Saha P et al. (1998) The human homolog of Saccharomyces cerevisiae CDC45. J Biol Chem. PMID 9660782
- Wang W et al. (1996) Diversity and specialization of mammalian SWI/SNF complexes. Genes Dev. PMID 8804307
- Genschel J et al. (2002) Human exonuclease I is required for 5' and 3' mismatch repair. J Biol Chem. PMID 11809771
- Barr SM et al. (2003) ATR kinase activity regulates the intranuclear translocation of ATR and RPA following ionizing radiation. Curr Biol. PMID 12814551
- Bekker-Jensen S et al. (2005) Dynamic assembly and sustained retention of 53BP1 at the sites of DNA damage are controlled by Mdc1/NFBD1. J Cell Biol. PMID 16009723
- Yajima H et al. (2006) ATR-dependent phosphorylation of DNA-dependent protein kinase catalytic subunit in response to UV-induced replication stress. Mol Cell Biol. PMID 16908529
- Liu P et al. (2006) The Chk1-mediated S-phase checkpoint targets initiation factor Cdc45 via a Cdc25A/Cdk2-independent mechanism. J Biol Chem. PMID 16912045
- Kurumizaka H et al. (1999) Human Rad51 amino acid residues required for Rad52 binding. J Mol Biol. PMID 10448035
- Cotta-Ramusino C et al. (2011) A DNA damage response screen identifies RHINO, a 9-1-1 and TopBP1 interacting protein required for ATR signaling. Science. PMID 21659603
- Shao G et al. (2009) The Rap80-BRCC36 de-ubiquitinating enzyme complex antagonizes RNF8-Ubc13-dependent ubiquitination events at DNA double strand breaks. Proc Natl Acad Sci U S A. PMID 19202061
- Thacker J et al. (1990) DNA-break repair, radioresistance of DNA synthesis, and camptothecin sensitivity in the radiation-sensitive irs mutants: comparisons to ataxia-telangiectasia cells. Mutat Res. PMID 2308592
- Mihaylov IS et al. (2002) Control of DNA replication and chromosome ploidy by geminin and cyclin A. Mol Cell Biol. PMID 11865064
- Xue Y et al. (2002) A minimal exonuclease domain of WRN forms a hexamer on DNA and possesses both 3'- 5' exonuclease and 5'-protruding strand endonuclease activities. Biochemistry. PMID 11863428
- de Jager M et al. (2001) Human Rad50/Mre11 is a flexible complex that can tether DNA ends. Mol Cell. PMID 11741547
- Compton SA et al. (2008) The Werner syndrome protein binds replication fork and holliday junction DNAs as an oligomer. J Biol Chem. PMID 18596042
- Ramachandran V et al. (2007) Cyclin A degradation employs preferentially used lysines and a cyclin box function other than Cdk1 binding. Cell Cycle. PMID 17314514
- Mullen TE et al. (2008) Degradation of histone mRNA requires oligouridylation followed by decapping and simultaneous degradation of the mRNA both 5' to 3' and 3' to 5'. Genes Dev. PMID 18172165